PDE6A (Homo sapiens): relations recorded in Comparative Toxicogenomics Database
Gene-to-gene relations here were derived automatically, often by joining two papers through a shared chemical. They need not mean that one gene acts on the other.

PDE6A has its expression controlled by TGFB1 [PMID 30165855].
PDE6A is affected by 17beta-estradiol [PMID 30165855]; 4,4'-sulfonyldiphenol [PMID 31601247]; Arsenic [PMID 25304211]; N(alpha)-methyl-L-tryptophan [PMID 31054353]; aristolochic acid A [PMID 33212167]; benzo[e]pyrene [PMID 30157460]; cadmium atom [PMID 35301059]; copper(II) sulfate [PMID 19549813]; isotretinoin [PMID 20436886]; methapyrilene [PMID 30157460]; nickel atom [PMID 24768652, 25583101]; propanal [PMID 26079696]; sodium arsenite [PMID 29301061, 37682722]; valproic acid [PMID 29154799].